Caption: The cross‐talk between autophagy and HCV. The hepatitis C virus (HCV) induces autophagy to enhance virus replication rather than to block it. After HCV decapsidation, the virus genome is transferred to endoplasmic reticulum (ER) and initiates replication in the ER‐derived membranous web as the HCV replication platform. HCV‐induced ER stress disrupts ER function and results in accumulation of unfolded proteins in the ER. Cells adapt to ER stress by triggering an unfolded protein response (UPR) to restore ER homeostasis. The UPR signaling pathway includes 3 central elements, PKR‐like ER kinase (PERK), ATF6, and IRE1. The UPR could stimulate an autophagy response. Under these conditions, calcium released from the ER stimulates impaired mitochondrial activity connect to excessive production of ROS. Dysfunctional mitochondria are engulfed for degradation via mitophagy. In addition, HCV promoted dynamin‐related protein 1‐mediated mitochondrial fission protein 1 (Drp1) leads to mitophagy. HCV replication takes place in close proximity to lipid droplets (LDs), the neutral lipid storage organelles, and this closeness enables the downstream viral morphogenetic events. A selective autophagy for lipids (lipophagy) protects cells from an excessive lipid accumulation elicited by HCV. Upon HCV infection, the host stimulates the antiviral interferon‐mediated frontline. HCV employs autophagy to escape host innate immune surveillance by inhibiting IFNα production. Furthermore, HCV replication reduced ribavirin uptake, due to reduced expression of the nucleoside transporters ENT1 and CNT1
Paper: Autophagy: The multi‐purpose bridge in viral infections and host cells. Asghar Abdoli, et al. Rev Med Virol. 2018 Jul;28(4):e1973. PMC7169200, F1
Pathway figure: Cross‐talk between autophagy and HCV
